# C1c-C1z:*-C1y:C1a+C1a+C2c-C1a+C1a+C1y; C2a-C1x:*-C1y:C2c-C1y; C2b-C1y:*-C1z:C1b+C2c-C1x+C1z; C2c-C1y:*-*:C1b+C1c+C2a-C1x+C1z+C1x; C2c-C1z:*-O2x:C1a+C2b+C4a-C1a+C1y+C1y; C4a-C1y:*-C1x:C2c+O4a-C1z+O2x; O4a-O2x:*-C1z:C4a-C1y
KEGG reaction class RC01056 (atom-type changes at the reaction centre, the different atoms and the matched atoms)

[Substrate-product pairs]
- alpha-Pinene-oxide / (Z)-2-Methyl-5-isopropylhexa-2,5-dienal

[Reactions]
- alpha-Pinene-oxide <=> (Z)-2-Methyl-5-isopropylhexa-2,5-dienal (R04040)

[Pathways]
- Pinene, camphor and geraniol degradation (rn00907)

[Orthologs]
- alpha-pinene-oxide decyclase [EC:5.5.1.10] (K26397)
